# HrcA regulon

Organism: Clavibacter michiganensis subsp. michiganensis NCPPB 382
Source: RegPrecise 3
Regulator type: Transcription factor
Regulation mode: repressor
Size: 6 genes in 4 operons
Method: comparative genomics reconstruction; positions are relative to the first gene's start codon

Regulated operons:
- groS. Sites: TTGGCACTCGCGTTGCGCGAGTGCAAG at -112 (score 6.5); CTGGCACTCTCCTCGGGAGATTGCCAA at -65 (score 6.4). Genes: groS (CMM_2568): Heat shock protein 60 family co-chaperone GroES.
- hsp18. Site: TTGGCACTCCCCTGCGTCGAGTGCTAA at -97 (score 6.6). Genes: hsp18 (CMM_2092): Small heat shock protein 18.
- groL2. Sites: CTTGCACTCCCGTAGGGCGAGTGCCAG at -106 (score 6.3); CTGGCACTCCCTCACGGGGAGTGCTAG at -71 (score 6.3). Genes: groL2 (CMM_2478): Heat shock protein 60 family chaperone GroEL.
- hrcA-dnaJ-rsmE. Site: TTGGCAGTCAGAACCGACGAGTGCCAG at -39 (score 5.9). Genes: hrcA (CMM_1564): Heat shock response transcriptional regulator HrcA, HrcA family; dnaJ (CMM_1565): Chaperone protein DnaJ; rsmE (CMM_1566): 16S ribosomal RNA methyltransferase.

Biological process: Heat shock response
Effector: Heat shock
Regulator family: HrcA
Regulator locus tag: CMM_1564
Regulog: HrcA - Micrococcineae
